Organism: Xanthobacter flavus

Member: Fructose-1,6-bisphosphatase class 1, gene fbp, UniProt P23014, EC 3.1.3.11
  beta-D-fructose 1,6-bisphosphate + H2O = beta-D-fructose 6-phosphate + phosphate [RHEA:11064]
  Cofactors: Mg(2+)
  Location: Cytoplasm
  Evidence for the pathway: by sequence model
Member: Triosephosphate isomerase, gene tpiA, UniProt P96190, EC 5.3.1.1
  D-glyceraldehyde 3-phosphate = dihydroxyacetone phosphate [RHEA:18585]
  Location: Cytoplasm
  Function: Involved in the gluconeogenesis. Catalyzes stereospecifically the conversion of dihydroxyacetone phosphate (DHAP) to D-glyceraldehyde-3-phosphate (G3P).
  Evidence for the pathway: by sequence model

Pathway: gluconeogenesis (carbohydrate biosynthesis) in Xanthobacter flavus.
